Organism: Geobacillus sp. (strain WCH70)

Sub-pathway: 2-hydroxy-3-oxobutyl phosphate from D-ribulose 5-phosphate
Step 1 of 1: Riboflavin biosynthesis protein RibBA, gene ribBA (GWCH70_2237), UniProt C5D3N0, EC 4.1.99.12, 3.5.4.25
  D-ribulose 5-phosphate = (2S)-2-hydroxy-3-oxobutyl phosphate + formate + H(+) [RHEA:18457]
  GTP + 4 H2O = 2,5-diamino-6-hydroxy-4-(5-phosphoribosylamino)-pyrimidine + formate + 2 phosphate + 3 H(+) [RHEA:23704]
  Cofactors: Mg(2+), Mn(2+), Zn(2+)
  Function: Catalyzes the conversion of D-ribulose 5-phosphate to formate and 3,4-dihydroxy-2-butanone 4-phosphate.
  Function: Catalyzes the conversion of GTP to 2,5-diamino-6-ribosylamino-4(3H)-pyrimidinone 5'-phosphate (DARP), formate and pyrophosphate.
  Evidence for the pathway: by sequence model

Sub-pathway: 5-amino-6-(D-ribitylamino)uracil from GTP
Step 1 of 4: Riboflavin biosynthesis protein RibBA, gene ribBA (GWCH70_2237), UniProt C5D3N0, EC 4.1.99.12, 3.5.4.25
  D-ribulose 5-phosphate = (2S)-2-hydroxy-3-oxobutyl phosphate + formate + H(+) [RHEA:18457]
  GTP + 4 H2O = 2,5-diamino-6-hydroxy-4-(5-phosphoribosylamino)-pyrimidine + formate + 2 phosphate + 3 H(+) [RHEA:23704]
  Cofactors: Mg(2+), Mn(2+), Zn(2+)
  Evidence for the pathway: by sequence model

Sub-pathway: riboflavin from 2-hydroxy-3-oxobutyl phosphate and 5-amino-6-(D-ribitylamino)uracil
Step 1 of 2: 6,7-dimethyl-8-ribityllumazine synthase, gene ribH (GWCH70_2236), UniProt C5D3M9, EC 2.5.1.78
  (2S)-2-hydroxy-3-oxobutyl phosphate + 5-amino-6-(D-ribitylamino)uracil = 6,7-dimethyl-8-(1-D-ribityl)lumazine + phosphate + 2 H2O + H(+) [RHEA:26152]
  Evidence for the pathway: by sequence model

Pathway: riboflavin biosynthesis (cofactor biosynthesis) in Geobacillus sp. (strain WCH70).
